Pathway: selenocysteinyl-tRNA(Sec) biosynthesis
Organism: Streptococcus equi subsp. equi (strain 4047)

Class: Aminoacyl-tRNA biosynthesis

Sub-pathway: L-seryl-tRNA(Sec) from L-serine and tRNA(Sec)
Step 1 of 1: Serine--tRNA ligase, gene serS (SEQ_0489), UniProt C0M858, EC 6.1.1.11
  tRNA(Ser) + L-serine + ATP = L-seryl-tRNA(Ser) + AMP + diphosphate + H(+) [RHEA:12292]
  tRNA(Sec) + L-serine + ATP = L-seryl-tRNA(Sec) + AMP + diphosphate + H(+) [RHEA:42580]
  Location: Cytoplasm
  Evidence for the pathway: by sequence model
